Pathway figure: Neurotransmitter signaling pathways implicated in scleral remodeling and myopia development
Paper: The Light–Eye–Brain Axis: Neurobiological Links Between Mood Disorders and Myopia—A Narrative Review. Cong-Ying Li, et al. Ophthalmol Ther. 2026 Feb 3;15(3). PMC12976274, F1

Caption: Neurotransmitter signaling pathways implicated in scleral remodeling and myopia development. Abnormal light exposure influences non-visual neural circuits via ipRGCs-mediated pathways and may disrupt circadian and mood-related regulation. Such alterations can lead to imbalances in melatonin, dopamine, GABA, and serotonin, which in turn modulate retinal and scleral signaling involved in the onset and progression of myopia. 5-HT 5-hydroxytryptamine (serotonin), 5-HTR 5-HT receptor, AC adenylyl cyclase, Akt protein kinase B, Ca2⁺ calcium ion, cAMP cyclic adenosine monophosphate, cGMP cyclic guanosine monophosphate, CREB cAMP response element-binding protein, DA dopamine, D1R/D2R dopamine D1/D2 receptor, DAG diacylglycerol, GABA gamma-aminobutyric acid, GABAR GABA receptor, GAGs glycosaminoglycans, GTP guanosine triphosphate, IP3 inositol trisphosphate, MMP-2 matrix metalloproteinase-2, MT1/MT2 melatonin receptor 1/2, nNOS neuronal nitric oxide synthase, NO nitric oxide, PI3K phosphoinositide 3-kinase, PKA protein kinase A, PKC protein kinase C, TGF-β transforming growth factor-beta
